TOPBP1: pathway-derived functional interactions
Reactome functional interaction network. Organism: Homo sapiens.

- TOPBP1 acts on [activation, same complex, shared input] NBN.
- TOPBP1 acts on [activation] FAAP100, FANCA, FANCB, FANCC, FANCD2, FANCE, FANCF, FANCG, FANCI, FANCL, HES1, MCM2, MDM2, UBE2T.
- TOPBP1 acts on [catalysis] TP53.
- TOPBP1 is acted on by [activation, same complex, shared input] E2F1, TFDP1, TFDP2.
- TOPBP1 is acted on by [activation] YWHAZ.
- TOPBP1 is acted on by [catalysis] ERCC1, ERCC4.
- TOPBP1 is functionally linked, without direction, to [same complex, shared input] ATM, ATR, ATRIP, BARD1, BLM, BRCA1, BRIP1, CDC6, CEP164, CHEK1, CLSPN, DNA2, EXO1, HUS1, KAT5, MRE11, RAD1, RAD17, RAD50, RAD51, RAD52, RAD9A, RAD9B, RBBP8, RFC2, RFC3, RFC4, RFC5, RHNO1, RMI1, RMI2, RPA1, RPA2, RPA3, SMARCAL1, TIMELESS, TIPIN, TOP3A, WRN.
- TOPBP1 is functionally linked, without direction, to [shared input] BRCA2, SEM1.